Olfr94 (MGI:MGI:2177477)
Organism: Mus musculus
Type: Gene Ontology causal activity model

Annotated activities:
- Or2i1 acts causally upstream of or within sensory perception of smell [PMID 14611657]
- Or2i1 acts causally upstream of or within G protein-coupled receptor signaling pathway [PMID 14611657]
- Or2i1 has olfactory receptor activity [PMID 14611657]
Other statements:
- Or2i1 (located in membrane) [PMID 14611657]